Curated chemical-gene interactions, Comparative Toxicogenomics Database
Organism: Bos taurus

The compound results in decreased activity of protein:
- CAT (PMID 35191669)

Interactions in context:
- the compound inhibits the reaction [Acrolein results in increased metabolism of ALB protein] (PMID 23220588)
- 5,5-dimethyl-1-pyrroline-1-oxide inhibits the reaction [the compound results in decreased activity of CAT protein] (PMID 35191669)
- bicyclo(6.1.0)nonyne inhibits the reaction [the compound results in decreased activity of CAT protein] (PMID 35191669)
- Pentetic Acid inhibits the reaction [the compound results in decreased activity of CAT protein] (PMID 35191669)
- the compound promotes the reaction [[[LPO protein co-treated with Hydrogen Peroxide] results in increased oxidation of Acrylonitrile] which results in increased chemical synthesis of Cyanides] (PMID 19825401)

Compound: Penicillamine (MeSH D010396)
